A biochemical reaction

Equation
N6-(1,2-Dicarboxyethyl)-AMP <=> Fumarate + AMP

Compounds
- AMP (C00020, C10H14N5O7P)
- Fumarate (C00122, C4H4O4)
- N6-(1,2-Dicarboxyethyl)-AMP (C03794, C14H18N5O11P)

Substrate-product pairs
- AMP / N6-(1,2-Dicarboxyethyl)-AMP (RC00444)
- Fumarate / N6-(1,2-Dicarboxyethyl)-AMP (RC00445)

Pathways
- Purine metabolism (map00230)
- Alanine, aspartate and glutamate metabolism (map00250)
- Metabolic pathways (map01100)
- Nucleotide metabolism (map01232)
- Biosynthesis of cofactors (map01240)

Modules
- Adenine ribonucleotide biosynthesis, IMP => ADP,ATP (M00049)

Name of this reaction: N6-(1,2-dicarboxyethyl)AMP AMP-lyase (fumarate-forming)
KEGG reaction R01083

Enzymes
- adenylosuccinate lyase (EC 4.3.2.2)

Orthologs
- adenylosuccinate lyase (purB, ADSL, K01756): human ADSL; budding yeast ADE13; Arabidopsis AT1G36280, AT4G18440; E. coli purB

Cross-references
- RHEA: 16856
